Organism: Geodermatophilus obscurus (strain ATCC 25078 / DSM 43160 / JCM 3152 / CCUG 61914 / KCC A-0152 / KCTC 9177 / NBRC 13315 / NRRL B-3577 / G-20)

Member: Proteasome-associated ATPase, gene arc (Gobs_2678), UniProt D2S6D9
  Function: ATPase which is responsible for recognizing, binding, unfolding and translocation of pupylated proteins into the bacterial 20S proteasome core particle. May be essential for opening the gate of the 20S proteasome via an interaction with its C-terminus, thereby allowing substrate entry and access to the site of proteolysis. Thus, the C-termini of the proteasomal ATPase may function like a 'key in a lock' to induce gate opening and therefore regulate proteolysis.
  Evidence for the pathway: by sequence model
Member: Pup--protein ligase, gene pafA (Gobs_2684), UniProt D2S6E4, EC 6.3.1.19
  ATP + [prokaryotic ubiquitin-like protein]-L-glutamate + [protein]-L-lysine = ADP + phosphate + N(6)-([prokaryotic ubiquitin-like protein]-gamma-L-glutamyl)-[protein]-L-lysine.
  Function: Catalyzes the covalent attachment of the prokaryotic ubiquitin-like protein modifier Pup to the proteasomal substrate proteins, thereby targeting them for proteasomal degradation. This tagging system is termed pupylation. The ligation reaction involves the side-chain carboxylate of the C-terminal glutamate of Pup and the side-chain amino group of a substrate lysine.
  Evidence for the pathway: by sequence model
Member: Proteasome subunit alpha, gene prcA (Gobs_2683), UniProt D2S6E3
  Regulation: The formation of the proteasomal ATPase ARC-20S proteasome complex, likely via the docking of the C-termini of ARC into the intersubunit pockets in the alpha-rings, may trigger opening of the gate for substrate entry. Interconversion between the open-gate and close-gate conformations leads to a dynamic regulation of the 20S proteasome proteolysis activity.
  Location: Cytoplasm
  Function: Component of the proteasome core, a large protease complex with broad specificity involved in protein degradation.
  Evidence for the pathway: by sequence model
Member: Proteasome subunit beta, gene prcB (Gobs_2682), UniProt D2S6E2, EC 3.4.25.1
  Cleavage of peptide bonds with very broad specificity.
  Regulation: The formation of the proteasomal ATPase ARC-20S proteasome complex, likely via the docking of the C-termini of ARC into the intersubunit pockets in the alpha-rings, may trigger opening of the gate for substrate entry. Interconversion between the open-gate and close-gate conformations leads to a dynamic regulation of the 20S proteasome proteolysis activity.
  Location: Cytoplasm
  Evidence for the pathway: by sequence model

Pathway: proteasomal Pup-dependent pathway (protein degradation) in Geodermatophilus obscurus (strain ATCC 25078 / DSM 43160 / JCM 3152 / CCUG 61914 / KCC A-0152 / KCTC 9177 / NBRC 13315 / NRRL B-3577 / G-20).
